Organism: Homo sapiens

Regulation collected from pathway and interaction resources:
AR (Androgen receptor) regulates transcription of [this gene product] [HTRIdb; PMID 20610535]
FOXO3 (Forkhead box protein O3) induces transcription of [this gene product] [HTRI, HTRIdb, DoRothEA confidence D; PMID 18226221]
FOXP3 (Forkhead box protein P3) regulates transcription of [this gene product] [HTRIdb; PMID 20554955]
Binding partners, no direction known: AKR7A2 [HuRI, IntAct; PMID 31515488, 32296183]; FAM161A [HuRI, IntAct; PMID 25416956, 32296183]; ZBTB25 [HuRI, IntAct; PMID 20211142, 32296183]

Intercellular roles and location: intracellular

Target: ZBTB1
Identifier: Q9Y2K1
Protein name: Zinc finger and BTB domain-containing protein 1